DDX4: pathway-derived functional interactions
Reactome functional interaction network. Organism: Homo sapiens.

DDX4 is acted on by [activation] FKBP6, HSP90AA1.
DDX4 is acted on by [catalysis] HENMT1.
DDX4 is functionally linked, without direction, to [same complex, shared input] ASZ1, MOV10L1, PIWIL2, TDRD1, TDRD12.
DDX4 is functionally linked, without direction, to [shared input] MAEL, PIWIL4, TDRD9, TDRKH.